Various factors could cause DNA single-strand breaks (SSBs)
Molecular alterations and targeted therapy in pancreatic ductal adenocarcinoma. Yunzhen Qian, et al. J Hematol Oncol. 2020;13:130. PMC7532113, F2

Various factors could cause DNA single-strand breaks (SSBs). SSBs are repaired by poly (ADP-ribose) polymerase (PARP) through the base excision repair (BER) mechanism. Therefore, the application of PARP inhibitors will enable BER and cause many SSBs. These lesions will transfer to DNA double-strand breaks (DSBs) during cell proliferation. DSBs are repaired by BRCA through the gene conversion (GC) pathway in normal cells. However, in BRCA-loss cancer cells, DSBs cannot be repaired and will lead to fatal genomic instability
